References for The G-protein-coupled receptor (GPCR) Family (TC 9.A.14) (part 1 of 2)

Abd-Elrahman, K.S., A. Albaker, J.M. de Souza, F.M. Ribeiro, M.G. Schlossmacher, M. Tiberi, A. Hamilton, and S.S.G. Ferguson. (2020). Aβ oligomers induce pathophysiological mGluR5 signaling in Alzheimer''s disease model mice in a sex-selective manner. Sci Signal 13:.
Adam, M., Y. Boie, T.H. Rushmore, G. Müller, L. Bastien, K.T. McKee, K.M. Metters, and M. Abramovitz. (1994). Cloning and expression of three isoforms of the human EP3 prostanoid receptor. FEBS Lett. 338: 170-174.
Ahmed, K., S. Tunaru, C.D. Langhans, J. Hanson, C.W. Michalski, S. Kölker, P.M. Jones, J.G. Okun, and S. Offermanns. (2009). Deorphanization of GPR109B as a receptor for the β-oxidation intermediate 3-OH-octanoic acid and its role in the regulation of lipolysis. J. Biol. Chem. 284: 21928-21933.
Allard, C.A.H., G. Kang, J.J. Kim, W.A. Valencia-Montoya, R.E. Hibbs, and N.W. Bellono. (2023). Structural basis of sensory receptor evolution in octopus. Nature 616: 373-377.
Allouche-Fitoussi, D., D. Bakhshi, and H. Breitbart. (2018). Signaling pathways involved in human sperm hyperactivated motility stimulated by Zn. Mol Reprod Dev 85: 543-556.
Alvarez-Curto, E., A. Inoue, L. Jenkins, S.Z. Raihan, R. Prihandoko, A.B. Tobin, and G. Milligan. (2016). Targeted Elimination of G Proteins and Arrestins Defines Their Specific Contributions to Both Intensity and Duration of G Protein-coupled Receptor Signaling. J. Biol. Chem. 291: 27147-27159.
Angelousi, A., K.I. Alexandraki, C. Mytareli, A.B. Grossman, and G. Kaltsas. (2023). New developments and concepts in the diagnosis and management of diabetes insipidus (AVP-deficiency and resistance). J Neuroendocrinol 35: e13233.
Apuschkin, M., H.B. Burm, J.H. Schmidt, L.J. Skov, R.C. Andersen, C.F. Bowin, J.F. Støier, K.L. Jensen, L.P. Posselt, O. Dmytriyeva, A.T. Sørensen, K.L. Egerod, B. Holst, M. Rickhag, T.W. Schwartz, and U. Gether. (2024). An atlas of GPCRs in dopamine neurons: Identification of the free fatty acid receptor 4 as a regulator of food and water intake. Cell Rep 43: 114509. [Epub: Ahead of Print]
Ariyasu, T., S. Matsumoto, F. Kyono, T. Hanaya, S. Arai, M. Ikeda, and M. Kurimoto. (2018). Taste receptor T1R3 is an essential molecule for the cellular recognition of the disaccharide trehalose. In Vitro Cell Dev Biol Anim 39: 80-88.
Assetta, B., M.S. Maginnis, I. Gracia Ahufinger, S.A. Haley, G.V. Gee, C.D. Nelson, B.A. O''Hara, S.A. Allen Ramdial, and W.J. Atwood. (2013). 5-HT2 receptors facilitate JC polyomavirus entry. J. Virol. 87: 13490-13498.
Audet, M. and M. Bouvier. (2012). Restructuring G-protein- coupled receptor activation. Cell 151: 14-23.
Audsley, N. and R.E. Down. (2015). G protein coupled receptors as targets for next generation pesticides. Insect Biochem Mol Biol 67: 27-37.
Aust, G., D. Zhu, E.G. Van Meir, and L. Xu. (2016). Adhesion GPCRs in Tumorigenesis. Handb Exp Pharmacol 234: 369-396.
Bächinger, D., H. Egli, M.M. Goosmann, A. Monge Naldi, and A.H. Eckhard. (2019). Immunolocalization of calcium sensing and transport proteins in the murine endolymphatic sac indicates calciostatic functions within the inner ear. Cell Tissue Res. [Epub: Ahead of Print]
Baert, B., C. Baysse, S. Matthijs, and P. Cornelis. (2008). Multiple phenotypic alterations caused by a c-type cytochrome maturation ccmC gene mutation in Pseudomonas aeruginosa. Microbiology 154: 127-138.
Balfanz, S., T. Strünker, S. Frings, and A. Baumann. (2005). A family of octopamine [corrected] receptors that specifically induce cyclic AMP production or Ca2+ release in Drosophila melanogaster. J Neurochem 93: 440-451.
Bansal, P.D., S. Dutta, and D. Shukla. (2023). Activation mechanism of the human Smoothened receptor. Biophys. J. 122: 1400-1413.
Baumann, C. and O. Zerbe. (2023). The role of leucine and isoleucine in tuning the hydropathy of class A GPCRs. Proteins. [Epub: Ahead of Print]
Bebelman, M.P., C. Crudden, D.M. Pegtel, and M.J. Smit. (2020). The Convergence of Extracellular Vesicle and GPCR Biology. Trends Pharmacol Sci. [Epub: Ahead of Print]
Becirovic E., Nguyen ON., Paparizos C., Butz ES., Stern-Schneider G., Wolfrum U., Hauck SM., Ueffing M., Wahl-Schott C., Michalakis S. and Biel M. (2014). Peripherin-2 couples rhodopsin to the CNG channel in outer segments of rod photoreceptors. Hum Mol Genet. 23(22):5989-97.
Bernier, V., R. Stocco, M.J. Bogusky, J.G. Joyce, C. Parachoniak, K. Grenier, M. Arget, M.C. Mathieu, G.P. O'Neill, D. Slipetz, M.A. Crackower, C.M. Tan, and A.G. Therien. (2006). Structure-function relationships in the neuropeptide S receptor: molecular consequences of the asthma-associated mutation N107I. J. Biol. Chem. 281: 24704-24712.
Bhandari, D., S. Kachhap, G. Madhukar, K.K. Adepu, A. Anishkin, J.R. Chen, and S.V. Chintapalli. (2022). Exploring GPR109A Receptor Interaction with Hippuric Acid Using MD Simulations and CD Spectroscopy. Int J Mol Sci 23:.
Blankenship E., Vahedi-Faridi A. and Lodowski DT. (2015). The High-Resolution Structure of Activated Opsin Reveals a Conserved Solvent Network in the Transmembrane Region Essential for Activation. Structure. 23(12):2358-64.
Borroni, E.M., C. Cancellieri, A. Vacchini, Y. Benureau, B. Lagane, F. Bachelerie, F. Arenzana-Seisdedos, K. Mizuno, A. Mantovani, R. Bonecchi, and M. Locati. (2013). β-arrestin-dependent activation of the cofilin pathway is required for the scavenging activity of the atypical chemokine receptor D6. Sci Signal 6: ra30.1-11, S1-3.
Bouchard, J.F., C. Casanova, B. Cécyre, and W.J. Redmond. (2016). Expression and Function of the Endocannabinoid System in the Retina and the Visual Brain. Neural Plast 2016: 9247057.
Briscoe, C.P., M. Tadayyon, J.L. Andrews, W.G. Benson, J.K. Chambers, M.M. Eilert, C. Ellis, N.A. Elshourbagy, A.S. Goetz, D.T. Minnick, P.R. Murdock, H.R. Sauls, Jr, U. Shabon, L.D. Spinage, J.C. Strum, P.G. Szekeres, K.B. Tan, J.M. Way, D.M. Ignar, S. Wilson, and A.I. Muir. (2003). The orphan G protein-coupled receptor GPR40 is activated by medium and long chain fatty acids. J. Biol. Chem. 278: 11303-11311.
Brown, L.S. and O.P. Ernst. (2017). Recent advances in biophysical studies of rhodopsins - Oligomerization, folding, and structure. Biochim. Biophys. Acta. Proteins Proteom 1865: 1512-1521.
Bueschbell, B., P.R. Magalhães, C.A.V. Barreto, R. Melo, A.C. Schiedel, M. Machuqueiro, and I.S. Moreira. (2023). The World of GPCR dimers - Mapping dopamine receptor D homodimers in different activation states and configuration arrangements. Comput Struct Biotechnol J 21: 4336-4353.
Burbach, J.P.H. and D.H. Meijer. (2019). Latrophilin''s Social Protein Network. Front Neurosci 13: 643.
Busnelli, M., G. Kleinau, M. Muttenthaler, S. Stoev, M. Manning, L. Bibic, L.A. Howell, P.J. McCormick, S. Di Lascio, D. Braida, M. Sala, G.E. Rovati, T. Bellini, and B. Chini. (2016). Design and Characterization of Superpotent Bivalent Ligands Targeting Oxytocin Receptor Dimers via a Channel-Like Structure. J Med Chem. [Epub: Ahead of Print]
Caffrey M., Li D. and Dukkipati A. (2012). Membrane protein structure determination using crystallography and lipidic mesophases: recent advances and successes. Biochemistry. 51(32):6266-88.
Caliman, A.D., Y. Miao, and J.A. McCammon. (2017). Activation mechanisms of the first sphingosine-1-phosphate receptor. Protein. Sci. [Epub: Ahead of Print]
Caro, L.N., C.J. Moreau, J. Revilloud, and M. Vivaudou. (2011). β2-Adrenergic ion-channel coupled receptors as conformational motion detectors. PLoS One 6: e18226.
Casida, J.E. and K.A. Durkin. (2013). Neuroactive insecticides: targets, selectivity, resistance, and secondary effects. Annu Rev Entomol 58: 99-117.
Chakrabarti, S., J.D. Klich, M.A. Khallaf, A.J. Hulme, O. Sánchez-Carranza, Z.M. Baran, A. Rossi, A.T. Huang, T. Pohl, R. Fleischer, C. Fürst, A. Hammes, V. Bégay, H. Hörnberg, R.K. Finol-Urdaneta, K. Poole, M. Dottori, and G.R. Lewin. (2024). Touch sensation requires the mechanically gated ion channel ELKIN1. Science 383: 992-998.
Chang, R., X. Zhang, A. Qiao, A. Dai, M.J. Belousoff, Q. Tan, L. Shao, L. Zhong, G. Lin, Y.L. Liang, L. Ma, S. Han, D. Yang, R. Danev, M.W. Wang, D. Wootten, B. Wu, and P.M. Sexton. (2020). Cryo-electron microscopy structure of the glucagon receptor with a dual-agonist peptide. J. Biol. Chem. [Epub: Ahead of Print]
Chaturvedi, M. and A.K. Shukla. (2020). Calcium as a biased cofactor. Science 368: 369-370.
Chauhan, N., L. Farine, K. Pandey, A.K. Menon, and P. Bütikofer. (2016). Lipid topogenesis - 35years on. Biochim. Biophys. Acta. [Epub: Ahead of Print]
Chen, A., L. Dong, N.R. Leffler, A.S. Asch, O.N. Witte, and L.V. Yang. (2011). Activation of GPR4 by acidosis increases endothelial cell adhesion through the cAMP/Epac pathway. PLoS One 6: e27586.
Chen, C., Y. Zhang, Y. Liu, L. Hang, and J. Yang. (2022). Expression of Tumor Suppressor SFRP1 Predicts Biological Behaviors and Prognosis: A Potential Target for Oral Squamous Cell Carcinoma. Biomolecules 12:.
Chen, N., S. Pai, Z. Zhao, A. Mah, R. Newbury, R.C. Johnsen, Z. Altun, D.G. Moerman, D.L. Baillie, and L.D. Stein. (2005). Identification of a nematode chemosensory gene family. Proc. Natl. Acad. Sci. USA 102: 146-151.
Chung, Y.J., Z. Hoare, F. Baark, C.S. Yu, J. Guo, W. Fuller, R. Southworth, D.M. Katschinski, M.P. Murphy, T.R. Eykyn, and M.J. Shattock. (2024). Elevated Na is a dynamic and reversible modulator of mitochondrial metabolism in the heart. Nat Commun 15: 4277.
Cohen-Armon, M. (2023). Are Voltage Sensors Really Embedded in Muscarinic Receptors? Int J Mol Sci 24:.
Cong, X., J. Topin, and J. Golebiowski. (2017). Class A GPCRs: Structure, Function, Modeling and Structure-based Ligand Design. Curr Pharm Des 23: 4390-4409.
Console-Bram, L., E. Brailoiu, G.C. Brailoiu, H. Sharir, and M.E. Abood. (2014). Activation of GPR18 by cannabinoid compounds: a tale of biased agonism. Br J Pharmacol 171: 3908-3917.
Correia, A.S., S.C. Pereira, T. Morais, A.D. Martins, M.P. Monteiro, M.G. Alves, and P.F. Oliveira. (2022). Obesity-Related Genes Expression in Testes and Sperm Parameters Respond to GLP-1 and Caloric Restriction. Biomedicines 10:.
Costagliola, S., V. Panneels, M. Bonomi, J. Koch, M.C. Many, G. Smits, and G. Vassart. (2002). Tyrosine sulfation is required for agonist recognition by glycoprotein hormone receptors. EMBO. J. 21: 504-513.
Cussac, D., E. Boutet-Robinet, M.C. Ailhaud, A. Newman-Tancredi, J.C. Martel, N. Danty, and I. Rauly-Lestienne. (2008). Agonist-directed trafficking of signalling at serotonin 5-HT2A, 5-HT2B and 5-HT2C-VSV receptors mediated Gq/11 activation and calcium mobilisation in CHO cells. Eur J Pharmacol 594: 32-38.
Da Costa, G., A. Bondon, J. Coutant, P. Curmi, and J.P. Monti. (2013). Intermolecular interactions between the neurotensin and the third extracellular loop of human neurotensin 1 receptor. J Biomol Struct Dyn 31: 1381-1392.
De Giovanni, M., H. Chen, X. Li, and J.G. Cyster. (2023). GPR35 and mediators from platelets and mast cells in neutrophil migration and inflammation. Immunol Rev 317: 187-202.
Deady, L.D. and J. Sun. (2015). A Follicle Rupture Assay Reveals an Essential Role for Follicular Adrenergic Signaling in Drosophila Ovulation. PLoS Genet 11: e1005604.
Deshpande, I. and A. Manglik. (2022). Biochemical Assays to Directly Assess Smoothened Activation by a Conformationally Sensitive Nanobody. Methods Mol Biol 2374: 149-160.
Deupi, X., P. Edwards, A. Singhal, B. Nickle, D. Oprian, G. Schertler, and J. Standfuss. (2012). Stabilized G protein binding site in the structure of constitutively active metarhodopsin-II. Proc. Natl. Acad. Sci. USA 109: 119-124.
Di Giorgio, N.P., M. Bizzozzero, C. Libertun, and V. Lux-Lantos. (2019). Unraveling the connection between GABA and Kisspeptin in the control of reproduction. Reproduction. [Epub: Ahead of Print]
Doré, A.S., K. Okrasa, J.C. Patel, M. Serrano-Vega, K. Bennett, R.M. Cooke, J.C. Errey, A. Jazayeri, S. Khan, B. Tehan, M. Weir, G.R. Wiggin, and F.H. Marshall. (2014). Structure of class C GPCR metabotropic glutamate receptor 5 transmembrane domain. Nature 511: 557-562.
DuBose, D.R., S.C. Wolff, A.D. Qi, I. Naruszewicz, and R.A. Nicholas. (2013). Apical targeting of the P2Y(4) receptor is directed by hydrophobic and basic residues in the cytoplasmic tail. Am. J. Physiol. Cell Physiol. 304: C228-239.
Dudek, A.M., N. Zabaleta, E. Zinn, S. Pillay, J. Zengel, C. Porter, J.S. Franceschini, R. Estelien, J.E. Carette, G.L. Zhou, and L.H. Vandenberghe. (2020). GPR108 Is a Highly Conserved AAV Entry Factor. Mol Ther 28: 367-381.
Durkina, A.V., B. Szeiffova Bacova, O.G. Bernikova, M.A. Gonotkov, K.A. Sedova, J. Cuprova, M.A. Vaykshnorayte, E.R. Diez, N.J. Prado, and J.E. Azarov. (2023). Blockade of Melatonin Receptors Abolishes Its Antiarrhythmic Effect and Slows Ventricular Conduction in Rat Hearts. Int J Mol Sci 24:.
Elisi, G.M., L. Scalvini, A. Lodola, M. Mor, and S. Rivara. (2021). Free-Energy Simulations Support a Lipophilic Binding Route for Melatonin Receptors. J Chem Inf Model. [Epub: Ahead of Print]
Ernst, O.P. and A.K. Menon. (2015). Phospholipid scrambling by rhodopsin. Photochem Photobiol Sci 14: 1922-1931.
Estave, P.M., S.E. Albertson, A.N. Karkhanis, and S.R. Jones. (2024). Co-targeting the kappa opioid receptor and dopamine transporter reduces motivation to self-administer cocaine and partially reverses dopamine system dysregulation. Sci Rep 14: 6509.
Evans, J., R.D. Catalano, K. Morgan, H.O. Critchley, R.P. Millar, and H.N. Jabbour. (2008). Prokineticin 1 signaling and gene regulation in early human pregnancy. Endocrinology 149: 2877-2887.
Flegel, C., F. Vogel, A. Hofreuter, S. Wojcik, C. Schoeder, K. Kieć-Kononowicz, N.H. Brockmeyer, C.E. Müller, C. Becker, J. Altmüller, H. Hatt, and G. Gisselmann. (2016). Characterization of non-olfactory GPCRs in human sperm with a focus on GPR18. Sci Rep 6: 32255.
Flor, P.J., K. Lindauer, I. Püttner, D. Rüegg, S. Lukic, T. Knöpfel, and R. Kuhn. (1995). Molecular cloning, functional expression and pharmacological characterization of the human metabotropic glutamate receptor type 2. Eur J. Neurosci. 7: 622-629.
Flores, J.J., Y. Ding, P. Sherchan, J.H. Zhang, and J. Tang. (2023). Annexin A1 upregulates hematoma resolution via the FPR2/p-ERK(1/2)/DUSP1/CD36 signaling pathway after germinal matrix hemorrhage. Exp Neurol 359: 114257.
Flori, L., V. Calderone, and L. Testai. (2025). Emerging role of the cardiac lipidome in the progression of heart failure. Biomed Pharmacother 190: 118385.
Foster SR., Roura E. and Thomas WG. (2014). Extrasensory perception: odorant and taste receptors beyond the nose and mouth. Pharmacol Ther. 142(1):41-61.
Franco, R., E. Martínez-Pinilla, J.L. Lanciego, and G. Navarro. (2016). Basic Pharmacological and Structural Evidence for Class A G-Protein-Coupled Receptor Heteromerization. Front Pharmacol 7: 76.
Fridmanis, D., R. Petrovska, I. Kalnina, M. Slaidina, R. Peculis, H.B. Schiöth, and J. Klovins. (2010). Identification of domains responsible for specific membrane transport and ligand specificity of the ACTH receptor (MC2R). Mol. Cell Endocrinol 321: 175-183.
Gadgaard, C. and A.A. Jensen. (2020). Functional characterization of 5-HT and 5-HT serotonin receptor signaling through G-protein-activated inwardly rectifying K channels in a fluorescence-based membrane potential assay. Biochem Pharmacol 113870. [Epub: Ahead of Print]
Gaida, M.M., C. Mayer, U. Dapunt, S. Stegmaier, P. Schirmacher, G.H. Wabnitz, and G.M. Hänsch. (2016). Expression of the bitter receptor T2R38 in pancreatic cancer: localization in lipid droplets and activation by a bacteria-derived quorum-sensing molecule. Oncotarget. [Epub: Ahead of Print]
Gandasi, N.R., V. Arapi, M.E. Mickael, P.A. Belekar, L. Granlund, L. Kothegala, R. Fredriksson, and S. Bagchi. (2021). Glutamine Uptake via SNAT6 and Caveolin Regulates Glutamine-Glutamate Cycle. Int J Mol Sci 22:.
Gaudet, H.M., S.B. Cheng, E.M. Christensen, and E.J. Filardo. (2015). The G-protein coupled estrogen receptor, GPER: The inside and inside-out story. Mol. Cell Endocrinol 418Pt3: 207-219.
Gelis, L., N. Jovancevic, S. Veitinger, B. Mandal, H.D. Arndt, E.M. Neuhaus, and H. Hatt. (2016). Functional Characterization of the Odorant Receptor 51E2 in Human Melanocytes. J. Biol. Chem. 291: 17772-17786.
Giordano, F., C. Bonetti, E.M. Surace, V. Marigo, and G. Raposo. (2009). The ocular albinism type 1 (OA1) G-protein-coupled receptor functions with MART-1 at early stages of melanogenesis to control melanosome identity and composition. Hum Mol Genet 18: 4530-4545.
Girych, M., W. Kulig, G. Enkavi, and I. Vattulainen. (2023). How Neuromembrane Lipids Modulate Membrane Proteins: Insights from G-Protein-Coupled Receptors (GPCRs) and Receptor Tyrosine Kinases (RTKs). Cold Spring Harb Perspect Biol. [Epub: Ahead of Print]
Goncalves, J.A., K. South, S. Ahuja, E. Zaitseva, C.A. Opefi, M. Eilers, R. Vogel, P.J. Reeves, and S.O. Smith. (2010). Highly conserved tyrosine stabilizes the active state of rhodopsin. Proc. Natl. Acad. Sci. USA 107: 19861-19866.
Gonzalez-Hernandez, A.J., H. Munguba, and J. Levitz. (2024). Emerging modes of regulation of neuromodulatory G protein-coupled receptors. Trends Neurosci. [Epub: Ahead of Print]
González-Maeso, J., R.L. Ang, T. Yuen, P. Chan, N.V. Weisstaub, J.F. López-Giménez, M. Zhou, Y. Okawa, L.F. Callado, G. Milligan, J.A. Gingrich, M. Filizola, J.J. Meana, and S.C. Sealfon. (2008). Identification of a serotonin/glutamate receptor complex implicated in psychosis. Nature 452: 93-97.
Goren, M.A., T. Morizumi, I. Menon, J.S. Joseph, J.S. Dittman, V. Cherezov, R.C. Stevens, O.P. Ernst, and A.K. Menon. (2014). Constitutive phospholipid scramblase activity of a G protein-coupled receptor. Nat Commun 5: 5115.
Gronert, K., A. Gewirtz, J.L. Madara, and C.N. Serhan. (1998). Identification of a human enterocyte lipoxin A4 receptor that is regulated by interleukin (IL)-13 and interferon gamma and inhibits tumor necrosis factor α-induced IL-8 release. J Exp Med 187: 1285-1294.
Gros, R., Q. Ding, B. Liu, J. Chorazyczewski, and R.D. Feldman. (2013). Aldosterone mediates its rapid effects in vascular endothelial cells through GPER activation. Am. J. Physiol. Cell Physiol. 304: C532-540.
Gupta, R., D.C. Nguyen, M.D. Schaid, X. Lei, A.N. Balamurugan, G.W. Wong, J.A. Kim, J.E. Koltes, M.E. Kimple, and S. Bhatnagar. (2018). Complement 1q like-3 protein inhibits insulin secretion from pancreatic β-cells via the cell adhesion G protein-coupled receptor BAI3. J. Biol. Chem. [Epub: Ahead of Print]
Hagiwara Y., Ohno K., Kamohara M., Takasaki J., Watanabe T., Fukunishi Y., Nakamura H. and Orita M. (2013). Molecular modeling of vasopressin receptor and in silico screening of V1b receptor antagonists. Expert Opin Drug Discov. 8(8):951-64.
Hamoud, N., V. Tran, L.P. Croteau, A. Kania, and J.F. Côté. (2014). G-protein coupled receptor BAI3 promotes myoblast fusion in vertebrates. Proc. Natl. Acad. Sci. USA 111: 3745-3750.
Han, K.A., N.S. Millar, and R.L. Davis. (1998). A novel octopamine receptor with preferential expression in Drosophila mushroom bodies. J. Neurosci. 18: 3650-3658.
Hannedouche, S., J. Zhang, T. Yi, W. Shen, D. Nguyen, J.P. Pereira, D. Guerini, B.U. Baumgarten, S. Roggo, B. Wen, R. Knochenmuss, S. Noël, F. Gessier, L.M. Kelly, M. Vanek, S. Laurent, I. Preuss, C. Miault, I. Christen, R. Karuna, W. Li, D.I. Koo, T. Suply, C. Schmedt, E.C. Peters, R. Falchetto, A. Katopodis, C. Spanka, M.O. Roy, M. Detheux, Y.A. Chen, P.G. Schultz, C.Y. Cho, K. Seuwen, J.G. Cyster, and A.W. Sailer. (2011). Oxysterols direct immune cell migration via EBI2. Nature 475: 524-527.
Hanson, M.A., C.B. Roth, E. Jo, M.T. Griffith, F.L. Scott, G. Reinhart, H. Desale, B. Clemons, S.M. Cahalan, S.C. Schuerer, M.G. Sanna, G.W. Han, P. Kuhn, H. Rosen, and R.C. Stevens. (2012). Crystal structure of a lipid G protein-coupled receptor. Science 335: 851-855.
Harada, M., Y. Habata, M. Hosoya, K. Nishi, R. Fujii, M. Kobayashi, and S. Hinuma. (2004). N-Formylated humanin activates both formyl peptide receptor-like 1 and 2. Biochem. Biophys. Res. Commun. 324: 255-261.
Harrington, M.A., K. Shaw, P. Zhong, and R.D. Ciaranello. (1994). Agonist-induced desensitization and loss of high-affinity binding sites of stably expressed human 5-HT1A receptors. J Pharmacol Exp Ther 268: 1098-1106.
Hase, M., T. Yokomizo, T. Shimizu, and M. Nakamura. (2008). Characterization of an orphan G protein-coupled receptor, GPR20, that constitutively activates Gi proteins. J. Biol. Chem. 283: 12747-12755.
Häussinger, D. and C. Kordes. (2017). Mechanisms of Tauroursodeoxycholate-Mediated Hepatoprotection. Dig Dis 35: 224-231.
Helmer, N., S. Wolf, and G. Stock. (2022). Energy Transport and Its Function in Heptahelical Transmembrane Proteins. J Phys Chem B 126: 8735-8746.
Hendrikse, E.R., R.L. Bower, D.L. Hay, and C.S. Walker. (2019). Molecular studies of CGRP and the CGRP family of peptides in the central nervous system. Cephalalgia 39: 403-419.
Hennen, S., J.T. Kodra, V. Soroka, B.O. Krogh, X. Wu, P. Kaastrup, C. Ørskov, S.G. Rønn, G. Schluckebier, S. Barbateskovic, P.S. Gandhi, and S. Reedtz-Runge. (2016). Structural insight into antibody-mediated antagonism of the Glucagon-like peptide-1 Receptor. Sci Rep 6: 26236.
Herbert, J.M. and P. Savi. (2003). P2Y12, a new platelet ADP receptor, target of clopidogrel. Semin Vasc Med 3: 113-122.
Hildebrand, P.W., P. Scheerer, J.H. Park, H.W. Choe, R. Piechnick, O.P. Ernst, K.P. Hofmann, and M. Heck. (2009). A ligand channel through the G protein coupled receptor opsin. PLoS One 4: e4382.
Hilger, D., K.K. Kumar, H. Hu, M.F. Pedersen, E.S. O'Brien, L. Giehm, C. Jennings, G. Eskici, A. Inoue, M. Lerch, J.M. Mathiesen, G. Skiniotis, and B.K. Kobilka. (2020). Structural insights into differences in G protein activation by family A and family B GPCRs. Science 369:.
Hirata, T., M. Fujita, S. Nakamura, K. Gotoh, D. Motooka, Y. Murakami, Y. Maeda, and T. Kinoshita. (2015). Post-Golgi anterograde transport requires GARP-dependent endosome-to-TGN retrograde transport. Mol. Biol. Cell 26: 3071-3084.
Hoel, C.M., L. Zhang, and S.G. Brohawn. (2022). Structure of the GOLD-domain seven-transmembrane helix protein family member TMEM87A. Elife 11:.
Hollenstein, K., J. Kean, A. Bortolato, R.K. Cheng, A.S. Doré, A. Jazayeri, R.M. Cooke, M. Weir, and F.H. Marshall. (2013). Structure of class B GPCR corticotropin-releasing factor receptor 1. Nature 499: 438-443.
Hollopeter, G., H.M. Jantzen, D. Vincent, G. Li, L. England, V. Ramakrishnan, R.B. Yang, P. Nurden, A. Nurden, D. Julius, and P.B. Conley. (2001). Identification of the platelet ADP receptor targeted by antithrombotic drugs. Nature 409: 202-207.
Hsieh, J.C., A. Rattner, P.M. Smallwood, and J. Nathans. (1999). Biochemical characterization of Wnt-frizzled interactions using a soluble, biologically active vertebrate Wnt protein. Proc. Natl. Acad. Sci. USA 96: 3546-3551.
Huang, T., Q. You, J. Liu, X. Shen, D. Huang, X. Tao, Z. He, C. Wu, X. Xi, S. Yu, F. Liu, Z. Wu, W. Mao, and S. Zhu. (2025). WTAP Mediated m6A Modification Stabilizes PDIA3P1 and Promotes Tumor Progression Driven by Histone Lactylation in Esophageal Squamous Cell Carcinoma. Adv Sci (Weinh) e06529. [Epub: Ahead of Print]
Israeli, H., O. Degtjarik, F. Fierro, V. Chunilal, A.K. Gill, N.J. Roth, J. Botta, V. Prabahar, Y. Peleg, L.F. Chan, D. Ben-Zvi, P.J. McCormick, M.Y. Niv, and M. Shalev-Benami. (2021). Structure reveals the activation mechanism of the MC4 receptor to initiate satiation signaling. Science 372: 808-814.
Jacobson, K.A., S. Paoletta, V. Katritch, B. Wu, Z.G. Gao, Q. Zhao, R.C. Stevens, and E. Kiselev. (2015). Nucleotides Acting at P2Y Receptors: Connecting Structure and Function. Mol Pharmacol 88: 220-230.
Jakowiecki, J., U. Orzeł, A. Gliździnska, M. Możajew, and S. Filipek. (2023). Specificities of Protein Homology Modeling for Allosteric Drug Design. Methods Mol Biol 2627: 339-348.
Jayanthi, S., S.W. Kang, D. Bingham, B.A. Tessaro, T.K.S. Kumar, and W.J. Kuenzel. (2014). Identification of antagonists to the vasotocin receptor sub-type 4 (VT4R) involved in stress by molecular modelling and verification using anterior pituitary cells. J Biomol Struct Dyn 32: 648-660.
Jenkins, L., E. Alvarez-Curto, K. Campbell, S. de Munnik, M. Canals, S. Schlyer, and G. Milligan. (2011). Agonist activation of the G protein-coupled receptor GPR35 involves transmembrane domain III and is transduced via Gα₁₃ and β-arrestin-2. Br J Pharmacol 162: 733-748.
Jia, A.Y., R. Kashani, N.G. Zaorsky, B.C. Baumann, J. Michalski, J.E. Zoberi, A.P. Kiess, and D.E. Spratt. (2022). Lutetium-177 Prostate-Specific Membrane Antigen Therapy: A Practical Review. Pract Radiat Oncol 12: 294-299.
Jia, M., J. Liang, Z. Li, Y. Qin, Q. Li, J. Wang, and X. Lu. (2023). Screening tumor stage-specific candidate neoantigens in thyroid adenocarcinoma using integrated exome and transcriptome sequencing. Front Immunol 14: 1187160.
Jia, Y., B. Yang, W. Dong, Z. Liu, Z. Lv, Z. Jia, L. Qiu, L. Wang, and L. Song. (2018). A serotonin receptor (Cg5-HTR-1) mediating immune response in oyster Crassostrea gigas. Dev Comp Immunol 82: 83-93.
Jiang, H., X. Zhang, Y. Wu, B. Zhang, J. Wei, J. Li, Y. Huang, L. Chen, and X. He. (2022). Bioinformatics identification and validation of biomarkers and infiltrating immune cells in endometriosis. Front Immunol 13: 944683.
Jin, J., J.L. Daniel, and S.P. Kunapuli. (1998). Molecular basis for ADP-induced platelet activation. II. The P2Y1 receptor mediates ADP-induced intracellular calcium mobilization and shape change in platelets. J. Biol. Chem. 273: 2030-2034.
Jo, J., G.H. Son, B.L. Winters, M.J. Kim, D.J. Whitcomb, B.A. Dickinson, Y.B. Lee, K. Futai, M. Amici, M. Sheng, G.L. Collingridge, and K. Cho. (2010). Muscarinic receptors induce LTD of NMDAR EPSCs via a mechanism involving hippocalcin, AP2 and PSD-95. Nat Neurosci 13: 1216-1224.
Josephs, T.M., M.J. Belousoff, Y.L. Liang, S.J. Piper, J. Cao, D.J. Garama, K. Leach, K.J. Gregory, A. Christopoulos, D.L. Hay, R. Danev, D. Wootten, and P.M. Sexton. (2021). Structure and dynamics of the CGRP receptor in apo and peptide-bound forms. Science 372:.
Jovancevic, N., S. Khalfaoui, M. Weinrich, D. Weidinger, A. Simon, B. Kalbe, M. Kernt, A. Kampik, G. Gisselmann, L. Gelis, and H. Hatt. (2017). Odorant Receptor 51E2 Agonist β-ionone Regulates RPE Cell Migration and Proliferation. Front Physiol 8: 888.
Kandori, H. (2020). Biophysics of rhodopsins and optogenetics. Biophys Rev. [Epub: Ahead of Print]
Kang, H., A.R. Han, A. Zhang, H. Jeong, W. Koh, J.M. Lee, H. Lee, H.Y. Jo, M.A. Maria-Solano, M. Bhalla, J. Kwon, W.S. Roh, J. Yang, H.J. An, S. Choi, H.M. Kim, and C.J. Lee. (2024). GolpHCat (TMEM87A), a unique voltage-dependent cation channel in Golgi apparatus, contributes to Golgi-pH maintenance and hippocampus-dependent memory. Nat Commun 15: 5830.
Kang, S.W., S. Jayanthi, G. Nagarajan, T.K. Suresh Kumar, and W.J. Kuenzel. (2019). Identification of avian vasotocin receptor subtype-specific antagonists involved in the stress response of the chicken, Gallus gallus. J Biomol Struct Dyn 37: 1685-1699.
Katritch, V., V. Cherezov, and R.C. Stevens. (2012). Diversity and modularity of G protein-coupled receptor structures. Trends Pharmacol Sci 33: 17-27.
Kawamata, Y., R. Fujii, M. Hosoya, M. Harada, H. Yoshida, M. Miwa, S. Fukusumi, Y. Habata, T. Itoh, Y. Shintani, S. Hinuma, Y. Fujisawa, and M. Fujino. (2003). A G protein-coupled receptor responsive to bile acids. J. Biol. Chem. 278: 9435-9440.
Khelashvili, G. and A.K. Menon. (2021). Phospholipid Scrambling by G Protein-Coupled Receptors. Annu Rev Biophys. [Epub: Ahead of Print]
Kim, E.S., S.Y. Kim, J.Y. Lee, J.H. Han, T.S. Sohn, H.S. Son, and S.D. Moon. (2016). Identification and functional analysis of a novel CaSR mutation in a family with familial hypocalciuric hypercalcemia. J Bone Miner Metab 34: 662-667.
Kim, K.S., J.S. Park, E. Hwang, M.J. Park, H.Y. Shin, Y.H. Lee, K.M. Kim, L. Gautron, E. Godschall, B. Portillo, K. Grose, S.H. Jung, S.L. Baek, Y.H. Yun, D. Lee, E. Kim, J. Ajwani, S.H. Yoo, A.D. Güler, K.W. Williams, and H.J. Choi. (2024). GLP-1 increases preingestive satiation via hypothalamic circuits in mice and humans. Science 385: 438-446.
Kim, S.R., J.I. Yang, S. Moon, C.H. Ryu, K. An, K.M. Kim, J. Yim, and G. An. (2009). Rice OGR1 encodes a pentatricopeptide repeat-DYW protein and is essential for RNA editing in mitochondria. Plant J. 59: 738-749.
Kjær, V.M.S., T.M. Stępniewski, B. Medel-Lacruz, L. Reinmuth, M. Ciba, E. Rexen Ulven, M. Bonomi, J. Selent, and M.M. Rosenkilde. (2023). Ligand entry pathways control the chemical space recognized by GPR183. Chem Sci 14: 10671-10683.
Kleinau, G., A.H. Ali, F. Wiechert, M. Szczepek, A. Schmidt, C.M.T. Spahn, I. Liebscher, T. Schöneberg, and P. Scheerer. (2023). Intramolecular activity regulation of adhesion GPCRs in light of recent structural and evolutionary information. Pharmacol Res 197: 106971.
Knapman, A. and M. Connor. (2015). Cellular signalling of non-synonymous single-nucleotide polymorphisms of the human μ-opioid receptor (OPRM1). Br J Pharmacol 172: 349-363.
Knauer, C.S., J.E. Campbell, C.L. Chio, and L.W. Fitzgerald. (2009). Pharmacological characterization of mitogen-activated protein kinase activation by recombinant human 5-HT2C, 5-HT2A, and 5-HT2B receptors. Naunyn Schmiedebergs Arch Pharmacol 379: 461-471.
Kobayashi, K., K. Kawakami, T. Kusakizako, A. Tomita, M. Nishimura, K. Sawada, H.H. Okamoto, S. Hiratsuka, G. Nakamura, R. Kuwabara, H. Noda, H. Muramatsu, M. Shimizu, T. Taguchi, A. Inoue, T. Murata, and O. Nureki. (2023). Class B1 GPCR activation by an intracellular agonist. Nature 618: 1085-1093.
Kodippili, G.C., K. Giger, K.S. Putt, and P.S. Low. (2020). DARC, Glycophorin A, Band 3, and GLUT1 Diffusion in Erythrocytes: Insights into Membrane Complexes. Biophys. J. 119: 1749-1759.
Kohno, M., H. Hasegawa, A. Inoue, M. Muraoka, T. Miyazaki, K. Oka, and M. Yasukawa. (2006). Identification of N-arachidonylglycine as the endogenous ligand for orphan G-protein-coupled receptor GPR18. Biochem. Biophys. Res. Commun. 347: 827-832.
Krumm, B.E. and R. Grisshammer. (2015). Peptide ligand recognition by G protein-coupled receptors. Front Pharmacol 6: 48.
Kruska, N. and G. Reiser. (2011). Phytanic acid and pristanic acid, branched-chain fatty acids associated with Refsum disease and other inherited peroxisomal disorders, mediate intracellular Ca2+ signaling through activation of free fatty acid receptor GPR40. Neurobiol Dis 43: 465-472.
Kulkarni, R.D., M.R. Thon, H. Pan, and R.A. Dean. (2005). Novel G-protein-coupled receptor-like proteins in the plant pathogenic fungus Magnaporthe grisea. Genome Biol 6: R24.
Kunapuli, S.P., G. Fen Mao, M. Bastepe, L.Y. Liu-Chen, S. Li, P.P. Cheung, J.K. DeRiel, and B. Ashby. (1994). Cloning and expression of a prostaglandin E receptor EP3 subtype from human erythroleukaemia cells. Biochem. J. 298(Pt2): 263-267.
Laboute, T., S. Zucca, M. Holcomb, D.N. Patil, C. Garza, B.A. Wheatley, R.N. Roy, S. Forli, and K.A. Martemyanov. (2023). Orphan receptor GPR158 serves as a metabotropic glycine receptor: mGlyR. Science 379: 1352-1358.
Latek, D. (2017). Rosetta Broker for membrane protein structure prediction: concentrative nucleoside transporter 3 and corticotropin-releasing factor receptor 1 test cases. BMC Struct Biol 17: 8.
Latif, R., T.F. Davies, and M. Mezei. (2023). Functional Water Channels Within the TSH Receptor - a new paradigm for TSH action with disease implications. Endocrinology. [Epub: Ahead of Print]
Lau, J., P. Bloch, L. Schäffer, I. Pettersson, J. Spetzler, J. Kofoed, K. Madsen, L.B. Knudsen, J. McGuire, D.B. Steensgaard, H.M. Strauss, D.X. Gram, S.M. Knudsen, F.S. Nielsen, P. Thygesen, S. Reedtz-Runge, and T. Kruse. (2015). Discovery of the Once-Weekly Glucagon-Like Peptide-1 (GLP-1) Analogue Semaglutide. J Med Chem 58: 7370-7380.
Lee, A.G. (2018). A Database of Predicted Binding Sites for Cholesterol on Membrane Proteins, Deep in the Membrane. Biophys. J. 115: 522-532.
Lee, K.H., J.J. Manning, J. Javitch, and L. Shi. (2023). A Novel "Activation Switch" Motif Common to All Aminergic Receptors. J Chem Inf Model. [Epub: Ahead of Print]
Legueux-Cajgfinger, Y., M. Velusamy, S. Fathallah, B. Vallin, L. Duca, M. Dauchez, P. Vincent, I. Limon, and R. Blaise. (2023). Dual inhibitory mechanism of the truncated form of adenylyl cyclase 8 in cell signal integration: Structural and functional approaches. Biochim. Biophys. Acta. Mol. Cell Res 119645. [Epub: Ahead of Print]
Lemel, L., K. Nieścierowicz, M.D. García-Fernández, L. Darré, T. Durroux, M. Busnelli, M. Pezet, F. Rebeille, J. Jouhet, B. Mouillac, C. Domene, B. Chini, V. Cherezov, and C.J. Moreau. (2021). The ligand-bound state of a G protein-coupled receptor stabilizes the interaction of functional cholesterol molecules. J Lipid Res 100059. [Epub: Ahead of Print]
Lesca, E., V. Panneels, and G.F.X. Schertler. (2018). The role of water molecules in phototransduction of retinal proteins and G protein-coupled receptors. Faraday Discuss 207: 27-37.
Li, A.J., W. Xie, M. Wang, and S.C. Xu. (2017). Molecular Mechanism and Dynamics of -Deoxyephedrine Moving through Molecular Channels within DR. ACS Omega 2: 8896-8910.
Li, S., B. Wu, and W. Han. (2019). Parametrization of MARTINI for Modeling Hinging Motions in Membrane Proteins. J Phys Chem B 123: 2254-2269.
Li, X., L. Staszewski, H. Xu, K. Durick, M. Zoller, and E. Adler. (2002). Human receptors for sweet and umami taste. Proc. Natl. Acad. Sci. USA 99: 4692-4696.
Li, Z., Z. Zhou, and L. Zhang. (2020). Current status of GPR40/FFAR1 modulators in medicinal chemistry (2016-2019): a patent review. Expert Opin Ther Pat 30: 27-38.
Lin, T.C., K.H. Wang, K.H. Chuang, A.P. Kao, and T.C. Kuo. (2025). Melatonin reverses bisphenol A-induced toxicity in granulosa cells: Restoration of FSHR and connexin 43 expression. Taiwan J Obstet Gynecol 64: 469-476.
Lindsay, N.M. and G. Scherrer. (2019). Countering opioid side effects. Science 365: 1246-1247.
Liu, B., L. Qiao, K. Liu, J. Liu, T.J. Piccinni-Ash, and Z.F. Chen. (2022). Molecular and neural basis of pleasant touch sensation. Science 376: 483-491.
Liu, C., J. Wu, J. Zhu, C. Kuei, J. Yu, J. Shelton, S.W. Sutton, X. Li, S.J. Yun, T. Mirzadegan, C. Mazur, F. Kamme, and T.W. Lovenberg. (2009). Lactate inhibits lipolysis in fat cells through activation of an orphan G-protein-coupled receptor, GPR81. J. Biol. Chem. 284: 2811-2822.
Liu, H., M. Pan, M. Liu, L. Zeng, Y. Li, Z. Huang, C. Guo, and H. Wang. (2024). Lactate: a rising star in tumors and inflammation. Front Immunol 15: 1496390.
Liu, J., K. Yang, Y. Jin, Y. Liu, Y. Chen, X. Zhang, S. Yu, E. Song, S. Chen, J. Zhang, G. Jing, and R. An. (2020). H3 relaxin protects against calcium oxalate crystal-induced renal inflammatory pyroptosis. Cell Prolif 53: e12902.
Low, W.Y., B.D. Rosen, Y. Ren, D.M. Bickhart, T.H. To, F.J. Martin, K. Billis, T.S. Sonstegard, S.T. Sullivan, S. Hiendleder, J.L. Williams, M.P. Heaton, and T.P.L. Smith. (2022). Gaur genome reveals expansion of sperm odorant receptors in domesticated cattle. BMC Genomics 23: 344.
Lu, Y.C., O.V. Nazarko, R. Sando, 3rd, G.S. Salzman, N.S. Li, T.C. Südhof, and D. Araç. (2015). Structural Basis of Latrophilin-FLRT-UNC5 Interaction in Cell Adhesion. Structure 23: 1678-1691.
Ludwig, M.G., M. Vanek, D. Guerini, J.A. Gasser, C.E. Jones, U. Junker, H. Hofstetter, R.M. Wolf, and K. Seuwen. (2003). Proton-sensing G-protein-coupled receptors. Nature 425: 93-98.
Lum, L. and P.A. Beachy. (2004). The Hedgehog response network: sensors, switches, and routers. Science 304: 1755-1759.
Luo, J., O.V. Lushchak, P. Goergen, M.J. Williams, and D.R. Nässel. (2014). Drosophila insulin-producing cells are differentially modulated by serotonin and octopamine receptors and affect social behavior. PLoS One 9: e99732.
Luo, W., Y. Wang, and G. Reiser. (2007). p24A, a type I transmembrane protein, controls ARF1-dependent resensitization of protease-activated receptor-2 by influence on receptor trafficking. J. Biol. Chem. 282: 30246-30255.
MacNeil, D.J., J.L. Occi, P.J. Hey, C.D. Strader, and M.P. Graziano. (1994). Cloning and expression of a human glucagon receptor. Biochem. Biophys. Res. Commun. 198: 328-334.
Maeda, S., Q. Qu, M.J. Robertson, G. Skiniotis, and B.K. Kobilka. (2019). Structures of the M1 and M2 muscarinic acetylcholine receptor/G-protein complexes. Science 364: 552-557.
Makkonen, K., M. Jännäri, L. Crisóstomo, M. Kuusi, K. Patyra, V. Melnyk, V.M. Linnossuo, J.O. Ojala, R. Ravi, C. Löf, J.A. Mäkelä, P.J. Miettinen, S. Laakso, M. Ojaniemi, J. Jääskeläinen, M. Laakso, F. Bossowski, B. Sawicka, K. Stożek, A. Bossowski, G. Kleinau, P. Scheerer, F. Finngen, M.P. Reeve, and J. Kero. (2024). Mechanisms of thyrotropin receptor-mediated phenotype variability deciphered by gene mutations and M453T knock-in model. JCI Insight. [Epub: Ahead of Print]